naveglitazar
organism not stated, Comparative Toxicogenomics Database, MeSH C517861

Interactions in context:
- naveglitazar binds to and results in increased activity of PPARA protein (PMID 19700659)
- naveglitazar binds to and results in increased activity of PPARG protein (PMID 19700659)
